physcione
Rattus norvegicus, Comparative Toxicogenomics Database, MeSH C008905

Physcione results in decreased expression of mRNA:
- Abcb4, Abcc2, Abcc3, Cyp27a1, Cyp8b1, Slc10a1 (PMID 28161596)

Physcione results in decreased expression of protein:
- Abcc2, Abcc3, Cyp8b1, Slc10a1 (PMID 28161596)

Physcione results in increased expression of mRNA:
- Abcb11 (PMID 28161596)

Physcione results in increased expression of protein:
- Abcb11 (PMID 28161596)

Effects on cell and tissue processes:
- physcione results in decreased bile acid and bile salt transport, in Hepatocytes, Cells, Cultured (PMID 28161596)
- [physcione results in decreased bile acid and bile salt transport] which results in decreased export of and results in increased abundance of Glycochenodeoxycholic Acid, in Hepatocytes, Cells, Cultured (PMID 28161596)
- [physcione results in decreased bile acid and bile salt transport] which results in decreased export of and results in increased abundance of Glycochenodeoxycholic Acid, in Bile (PMID 28161596)
- [physcione results in decreased bile acid and bile salt transport] which results in decreased export of and results in increased abundance of Taurocholic Acid, in Hepatocytes, Cells, Cultured (PMID 28161596)
- [physcione results in decreased bile acid and bile salt transport] which results in decreased export of and results in increased abundance of Taurocholic Acid, in Bile (PMID 28161596)
- [physcione results in decreased bile acid and bile salt transport] which results in increased abundance of 5(6)-carboxy-2',7'-dichlorofluorescein, in Hepatocytes, Cells, Cultured (PMID 28161596)
- [physcione results in decreased bile acid and bile salt transport] which results in increased abundance of 5(6)-carboxy-2',7'-dichlorofluorescein, in Bile (PMID 28161596)
- physcione affects bile acid metabolic process, in Hepatocytes, Cells, Cultured (PMID 28161596)
- [physcione affects bile acid metabolic process] which results in increased abundance of Bile Acids and Salts, in Hepatocytes, Cells, Cultured (PMID 28161596)
- [Emodin co-treated with chrysophanic acid co-treated with physcione] results in increased positive regulation of cell death, in Hepatocytes, Cells, Cultured (PMID 28161596)
- [Acetylcysteine results in increased xenobiotic metabolic process] which results in increased metabolism of physcione, in Microsomes, Liver (PMID 29667811)
- [NADP results in increased xenobiotic metabolic process] which results in increased oxidation of physcione, in Microsomes, Liver (PMID 29667811)
